MNXR137553: Mycolic-Acid-Condensation

Reaction: methoxy-meroacyl-AMP-2 + Carboxy hexacosanoyl-CoA + H2O = CO2 + CoA + AMP + methoxy-meroacid-2-mycolate
Not balanced or not checked.

The same reaction in each source database:
- ModelSEED rxn13512 (Mycolic-Acid-Condensation; MYCON5): H2O + carboxy hexacosanoyl-CoA + methoxy-meroacyl-AMP-2 = CoA + CO2 + AMP + methoxy-meroacid-2-mycolate
